topoisomerase IV subunit B
KEGG ortholog K02622
Symbol: parE
EC: 5.6.2.2

Functional classification
- KEGG Orthology (KO) > Brite Hierarchies > Protein families: genetic information processing > DNA replication proteins
- KEGG Orthology (KO) > Brite Hierarchies > Protein families: genetic information processing > Chromosome and associated proteins
- KEGG Orthology (KO) > Brite Hierarchies > Protein families: signaling and cellular processes > Prokaryotic defense system
- Enzymes > 5. Isomerases > 5.6  Isomerases altering macromolecular conformation > 5.6.2  Enzymes altering nucleic acid conformation > 5.6.2.2  DNA topoisomerase (ATP-hydrolysing)
- DNA replication proteins > Prokaryotic type > DNA Topoisomerases
- Chromosome and associated proteins > Prokaryotic type > Chromosome partitioning proteins > Other chromosome partitioning proteins
- Prokaryotic defense system > Toxin-antitoxin system (TA system) > Type II TA system > Type II TA system related factors

Genes in model organisms
- Escherichia coli K-12 MG1655: parE
- Bacillus subtilis subsp. subtilis 168: parE
- Pseudomonas aeruginosa PAO1: parE

Cross-references
- COG: COG0187
- GO: 0003918

References
- Pitts SL et al. Use of divalent metal ions in the DNA cleavage reaction of topoisomerase IV. Nucleic Acids Res 39:4808-17 (2011) doi:10.1093/nar/gkr018
